EC 1.2.1.70: glutamyl-tRNA reductase (part 1 of 2)

Reaction catalysed:
- (S)-4-amino-5-oxopentanoate + tRNA(Glu) + NADP(+) = L-glutamyl-tRNA(Glu) + NADPH + H(+)
Comments:
- Forms part of the pathway for the biosynthesis of 5-aminolevulinate from glutamate, known as the C5 pathway, which is used in most eubacteria, and in all archaebacteria, algae and plants.
- However, in the alpha-proteobacteria EC 2.3.1.37 is used in an alternative route to produce the product 5-aminolevulinate from succinyl-CoA and glycine.
- This route is found in the mitochondria of fungi and animals, organelles that are considered to be derived from an endosymbiotic alpha-proteobacterium.
- Although higher plants do not possess EC 2.3.1.37, the protistan Euglena gracilis possesses both the C5 pathway and EC 2.3.1.37.
Class: Oxidoreductases (EC 1.-.-.-) > Acting on the aldehyde or oxo group of donors (EC 1.2.-.-) > With NAD(+) or NADP(+) as acceptor (EC 1.2.1.-)
Rhea reactions: (S)-4-amino-5-oxopentanoate + tRNA(Glu) + NADP(+) = L-glutamyl-tRNA(Glu) + NADPH + H(+) (RHEA:12344)
Pathways recorded on its proteins:
- Porphyrin-containing compound metabolism; protoporphyrin-IX biosynthesis; 5-aminolevulinate from L-glutamyl-tRNA(Glu) (583)
- Porphyrin-containing compound metabolism; chlorophyll biosynthesis (57)
- Cofactor biosynthesis; adenosylcobalamin biosynthesis; sirohydrochlorin from precorrin-2 (1)
- Porphyrin-containing compound metabolism; siroheme biosynthesis; siroheme from sirohydrochlorin (1)
- Porphyrin-containing compound metabolism; siroheme biosynthesis; sirohydrochlorin from precorrin-2 (1)

Swiss-Prot proteins (583 in 570 organisms):
- Acaryochloris marina (strain MBIC 11017): hemA (B0BZF9)
- Acetivibrio thermocellus (strain ATCC 27405 / DSM 1237 / JCM 9322 / NBRC 103400 / NCIMB 10682 / NRRL B-4536 / VPI 7372) (Clostridium thermocellum): hemA (A3DIE8)
- Acidothermus cellulolyticus (strain ATCC 43068 / DSM 8971 / 11B): hemA (A0LRF2)
- Acidovorax sp. (strain JS42): hemA (A1W4B9)
- Acinetobacter baumannii (strain AB0057): hemA (B7I7P6)
- Acinetobacter baumannii (strain AB307-0294): hemA (B7GYQ4)
- Acinetobacter baumannii (strain ACICU): hemA (B2HUM8)
- Acinetobacter baumannii (strain ATCC 17978 / DSM 105126 / CIP 53.77 / LMG 1025 / NCDC KC755 / 5377): hemA (A3M2X7)
- Acinetobacter baumannii (strain AYE): hemA (B0V8H2)
- Acinetobacter baumannii (strain SDF): hemA (B0VTW7)
- Acinetobacter baylyi (strain ATCC 33305 / BD413 / ADP1): hemA (Q6F8J3)
- Actinobacillus pleuropneumoniae serotype 3 (strain JL03): hemA (B0BTQ9)
- Actinobacillus pleuropneumoniae serotype 5b (strain L20): hemA (A3MZC2)
- Actinobacillus pleuropneumoniae serotype 7 (strain AP76): hemA (B3H0R8)
- Actinobacillus succinogenes (strain ATCC 55618 / DSM 22257 / CCUG 43843 / 130Z): hemA (A6VND5)
- Aeromonas hydrophila subsp. hydrophila (strain ATCC 7966 / DSM 30187 / BCRC 13018 / CCUG 14551 / JCM 1027 / KCTC 2358 / NCIMB 9240 / NCTC 8049): hemA (A0KMZ9)
- Aeromonas salmonicida (strain A449): hemA (A4SK63)
- Aeropyrum pernix (strain ATCC 700893 / DSM 11879 / JCM 9820 / NBRC 100138 / K1): hemA (Q9Y9J2)
- Akkermansia muciniphila (strain ATCC BAA-835 / DSM 22959 / JCM 33894 / BCRC 81048 / CCUG 64013 / CIP 107961 / Muc): hemA (B2ULP2)
- Albidiferax ferrireducens (strain ATCC BAA-621 / DSM 15236 / T118) (Rhodoferax ferrireducens): hemA (Q21YY8)
- Alcanivorax borkumensis (strain ATCC 700651 / DSM 11573 / NCIMB 13689 / SK2): hemA (Q0VS78)
- Aliarcobacter butzleri (strain RM4018) (Arcobacter butzleri): hemA (A8ERT8)
- Aliivibrio fischeri (strain ATCC 700601 / ES114) (Vibrio fischeri): hemA (Q5E6T4)
- Aliivibrio fischeri (strain MJ11) (Vibrio fischeri): hemA (B5FBW9)
- Aliivibrio salmonicida (strain LFI1238) (Vibrio salmonicida (strain LFI1238)): hemA (B6EHH4)
- Alkalilimnicola ehrlichii (strain ATCC BAA-1101 / DSM 17681 / MLHE-1): hemA (Q0AC03)
- Alkaliphilus metalliredigens (strain QYMF): hemA (A6TJD3)
- Alkaliphilus oremlandii (strain OhILAs) (Clostridium oremlandii (strain OhILAs)): hemA (A8MGE1)
- Anaeromyxobacter dehalogenans (strain 2CP-C): hemA1 (Q2IJD4), hemA2 (Q2IKT3)
- Anaeromyxobacter sp. (strain Fw109-5): hemA1 (A7HA35), hemA2 (A7HBF2)
- Aquifex aeolicus (strain VF5): hemA (O67314)
- Arabidopsis thaliana (Mouse-ear cress): HEMA1 (P42804), HEMA2 (P49294), HEMA3 (Q9SJX1)
- Archaeoglobus fulgidus (strain ATCC 49558 / DSM 4304 / JCM 9628 / NBRC 100126 / VC-16): hemA (O28304)
- Aromatoleum aromaticum (strain DSM 19018 / LMG 30748 / EbN1) (Azoarcus sp. (strain EbN1)): hemA (Q5P7G6)
- Arthrobacter sp. (strain FB24): hemA (A0JYN2)
- Azoarcus olearius: hemA (A1K442)
- Bacillus anthracis: hemA (Q81LC5)
- Bacillus anthracis (strain A0248): hemA (C3P9F1)
- Bacillus anthracis (strain CDC 684 / NRRL 3495): hemA (C3L6Z7)
- Bacillus cereus (strain 03BB102): hemA (C1ETR2)
- Bacillus cereus (strain AH187): hemA (B7HQM6)
- Bacillus cereus (strain AH820): hemA (B7JQ59)
- Bacillus cereus (strain ATCC 10987 / NRS 248): hemA (Q72ZW0)
- Bacillus cereus (strain ATCC 14579 / DSM 31 / CCUG 7414 / JCM 2152 / NBRC 15305 / NCIMB 9373 / NCTC 2599 / NRRL B-3711): hemA (Q817Q8)
- Bacillus cereus (strain B4264): hemA (B7HE98)
- Bacillus cereus (strain G9842): hemA (B7IIX7)
- Bacillus cereus (strain Q1): hemA (B9IZ41)
- Bacillus cereus (strain ZK / E33L): hemA (Q633X8)
- Bacillus cytotoxicus (strain DSM 22905 / CIP 110041 / 391-98 / NVH 391-98): hemA (A7GTE7)
- Bacillus licheniformis (strain ATCC 14580 / DSM 13 / JCM 2505 / CCUG 7422 / NBRC 12200 / NCIMB 9375 / NCTC 10341 / NRRL NRS-1264 / Gibson 46): hemA (Q65GJ9)
- Bacillus mycoides (strain KBAB4) (Bacillus weihenstephanensis): hemA (A9VIU0)
- Bacillus pumilus (strain SAFR-032): hemA (A8FFV4)
- Bacillus subtilis (strain 168): hemA (P16618)
- Bacillus thuringiensis (strain Al Hakam): hemA (A0RJ83)
- Bacillus thuringiensis subsp. konkukian (strain 97-27): hemA (Q6HD60)
- Bacillus velezensis (strain DSM 23117 / BGSC 10A6 / LMG 26770 / FZB42) (Bacillus amyloliquefaciens subsp. plantarum): hemA (A7Z7A7)
- Beutenbergia cavernae (strain ATCC BAA-8 / DSM 12333 / CCUG 43141 / JCM 11478 / NBRC 16432 / NCIMB 13614 / HKI 0122): hemA (C5C5B0)
- Bordetella avium (strain 197N): hemA (Q2KZZ5)
- Bordetella bronchiseptica (strain ATCC BAA-588 / NCTC 13252 / RB50) (Alcaligenes bronchisepticus): hemA (Q7WQF0)
- Bordetella parapertussis (strain 12822 / ATCC BAA-587 / NCTC 13253): hemA (Q7WCE4)
- Bordetella pertussis (strain Tohama I / ATCC BAA-589 / NCTC 13251): hemA (Q7VRY3)
- Brevibacillus brevis (strain 47 / JCM 6285 / NBRC 100599): hemA (C0ZAG9)
- Burkholderia ambifaria (strain ATCC BAA-244 / DSM 16087 / CCUG 44356 / LMG 19182 / AMMD) (Burkholderia cepacia (strain AMMD)): hemA (Q0BIP9)
- Burkholderia ambifaria (strain MC40-6): hemA (B1YSD6)
- Burkholderia cenocepacia (strain ATCC BAA-245 / DSM 16553 / LMG 16656 / NCTC 13227 / J2315 / CF5610) (Burkholderia cepacia (strain J2315)): hemA (B4E6U7)
- Burkholderia cenocepacia (strain HI2424): hemA (A0K438)
- Burkholderia lata (strain ATCC 17760 / DSM 23089 / LMG 22485 / NCIMB 9086 / R18194 / 383): hemA (Q39K17)
- Burkholderia mallei (strain ATCC 23344): hemA (Q62DF2)
- Burkholderia mallei (strain NCTC 10229): hemA (A2RYL1)
- Burkholderia mallei (strain NCTC 10247): hemA (A3MFT3)
- Burkholderia mallei (strain SAVP1): hemA (A1UWC8)
- Burkholderia multivorans (strain ATCC 17616 / 249): hemA (A9AJ67)
- Burkholderia orbicola (strain AU 1054): hemA (Q1BSB3)
- Burkholderia orbicola (strain MC0-3): hemA (B1JUS5)
- Burkholderia pseudomallei (strain 1106a): hemA (A3NZS3)
- Burkholderia pseudomallei (strain 1710b): hemA (Q3JN88)
- Burkholderia pseudomallei (strain 668): hemA (A3NE23)
- Burkholderia pseudomallei (strain K96243): hemA (Q63QF1)
- Burkholderia thailandensis (strain ATCC 700388 / DSM 13276 / CCUG 48851 / CIP 106301 / E264): hemA (Q2SUG3)
- Burkholderia vietnamiensis (strain G4 / LMG 22486) (Burkholderia cepacia (strain R1808)): hemA (A4JB51)
- Caldicellulosiruptor bescii (strain ATCC BAA-1888 / DSM 6725 / KCTC 15123 / Z-1320) (Anaerocellum thermophilum): hemA (B9MRJ1)
- Caldicellulosiruptor saccharolyticus (strain ATCC 43494 / DSM 8903 / Tp8T 6331): hemA (A4XK04)
- Caldivirga maquilingensis (strain ATCC 700844 / DSM 13496 / JCM 10307 / IC-167): hemA (A8MAH6)
- Campylobacter concisus (strain 13826): hemA (A7ZD34)
- Campylobacter curvus (strain 525.92): hemA (A7GYU7)
- Campylobacter fetus subsp. fetus (strain 82-40): hemA (A0RNT0)
- Campylobacter hominis (strain ATCC BAA-381 / DSM 21671 / CCUG 45161 / LMG 19568 / NCTC 13146 / CH001A): hemA (A7I1R7)
- Campylobacter jejuni (strain RM1221): hemA (Q5HVM4)
- Campylobacter jejuni subsp. doylei (strain ATCC BAA-1458 / RM4099 / 269.97): hemA (A7H4K0)
- Campylobacter jejuni subsp. jejuni serotype O:2 (strain ATCC 700819 / NCTC 11168): hemA (Q9PHX2)
- Campylobacter jejuni subsp. jejuni serotype O:23/36 (strain 81-176): hemA (A1VYQ1)
- Campylobacter jejuni subsp. jejuni serotype O:6 (strain 81116 / NCTC 11828): hemA (A8FKW5)
- Campylobacter lari (strain RM2100 / D67 / ATCC BAA-1060): hemA (B9KGB2)
- Carboxydothermus hydrogenoformans (strain ATCC BAA-161 / DSM 6008 / Z-2901): hemA (Q3ACT4)
- Cenarchaeum symbiosum (strain A): hemA (A0RXF8)
- Chlamydia abortus (strain DSM 27085 / S26/3) (Chlamydophila abortus): hemA (Q5L782)
- Chlamydia caviae (strain ATCC VR-813 / DSM 19441 / 03DC25 / GPIC) (Chlamydophila caviae): hemA (Q824W1)
- Chlamydia felis (strain Fe/C-56) (Chlamydophila felis): hemA (Q252N9)
- Chlamydia muridarum (strain MoPn / Nigg): hemA (Q9PLR2)
- Chlamydia pneumoniae (Chlamydophila pneumoniae): hemA (Q9Z7J1)
- Chlamydia trachomatis serovar A (strain ATCC VR-571B / DSM 19440 / HAR-13): hemA (Q3KL32)
- Chlamydia trachomatis serovar D (strain ATCC VR-885 / DSM 19411 / UW-3/Cx): hemA (O84669)
- Chlamydia trachomatis serovar L2 (strain ATCC VR-902B / DSM 19102 / 434/Bu): hemA (B0B8N8)
- Chlamydia trachomatis serovar L2b (strain UCH-1/proctitis): hemA (B0BAB7)
- Chlorobaculum parvum (strain DSM 263 / NCIMB 8327) (Chlorobium vibrioforme subsp. thiosulfatophilum): hemA (P28462)
- Chlorobaculum tepidum (strain ATCC 49652 / DSM 12025 / NBRC 103806 / TLS) (Chlorobium tepidum): hemA (Q93ST4)
- Chlorobium chlorochromatii (strain CaD3): hemA (Q3AQF4)
- Chlorobium limicola (strain DSM 245 / NBRC 103803 / 6330): hemA (B3EIN2)
- Chlorobium luteolum (strain DSM 273 / BCRC 81028 / 2530) (Pelodictyon luteolum): hemA (Q3B2Z6)
- Chlorobium phaeobacteroides (strain BS1): hemA (B3EPK1)
- Chlorobium phaeobacteroides (strain DSM 266 / SMG 266 / 2430): hemA (A1BHD5)
- Chlorobium phaeovibrioides (strain DSM 265 / 1930) (Prosthecochloris vibrioformis (strain DSM 265)): hemA (A4SFJ7)
- Chloroflexus aggregans (strain MD-66 / DSM 9485): hemA (B8G817)
- Chloroflexus aurantiacus (strain ATCC 29364 / DSM 637 / Y-400-fl): hemA (B9LKR5)
- Chloroflexus aurantiacus (strain ATCC 29366 / DSM 635 / J-10-fl): hemA (A9WIS2)
- Chloroherpeton thalassium (strain ATCC 35110 / GB-78): hemA (B3QWI0)
- Christiangramia forsetii (strain DSM 17595 / CGMCC 1.15422 / KT0803) (Gramella forsetii): hemA (A0M6C1)
- Chromobacterium violaceum (strain ATCC 12472 / DSM 30191 / JCM 1249 / CCUG 213 / NBRC 12614 / NCIMB 9131 / NCTC 9757 / MK): hemA (Q7P1Y3)
- Chromohalobacter israelensis (strain ATCC BAA-138 / DSM 3043 / CIP 106854 / NCIMB 13768 / 1H11) (Chromohalobacter salexigens): hemA (Q1QXC7)
- Citrifermentans bemidjiense (strain ATCC BAA-1014 / DSM 16622 / JCM 12645 / Bem) (Geobacter bemidjiensis): hemA (B5EBG7)
- Citrobacter koseri (strain ATCC BAA-895 / CDC 4225-83 / SGSC4696): hemA (A8AG01)
- Clavibacter michiganensis subsp. michiganensis (strain NCPPB 382): hemA (A5CNH4)
- Clavibacter sepedonicus (Clavibacter michiganensis subsp. sepedonicus): hemA (B0RBM5)
- Clostridium acetobutylicum (strain ATCC 824 / DSM 792 / JCM 1419 / IAM 19013 / LMG 5710 / NBRC 13948 / NRRL B-527 / VKM B-1787 / 2291 / W): hemA (Q97MU6)
- Clostridium beijerinckii (strain ATCC 51743 / NCIMB 8052) (Clostridium acetobutylicum): hemA (A6LSY3)
- Clostridium botulinum (strain Alaska E43 / Type E3): hemA (B2UXC6)
- Clostridium botulinum (strain Eklund 17B / Type B): hemA (B2TPD9)
- Clostridium kluyveri (strain ATCC 8527 / DSM 555 / NBRC 12016 / NCIMB 10680 / K1): hemA (A5N5Y0)
- Clostridium kluyveri (strain NBRC 12016): hemA (B9DZF9)
- Clostridium novyi (strain NT): hemA (A0Q2B3)
- Clostridium perfringens (strain 13 / Type A): hemA (P0C2E3)
- Clostridium perfringens (strain ATCC 13124 / DSM 756 / JCM 1290 / NCIMB 6125 / NCTC 8237 / Type A): hemA (Q0TQG2)
- Clostridium perfringens (strain SM101 / Type A): hemA (Q0ST14)
- Clostridium tetani (strain Massachusetts / E88): hemA (Q897K9)
- Colwellia psychrerythraea (strain 34H / ATCC BAA-681) (Vibrio psychroerythus): hemA (Q47Y92)
- Corynebacterium aurimucosum (strain ATCC 700975 / DSM 44827 / CIP 107346 / CN-1) (Corynebacterium nigricans): hemA (C3PKG1)
- Corynebacterium diphtheriae (strain ATCC 700971 / NCTC 13129 / Biotype gravis): hemA (Q6NJK1)
- Corynebacterium efficiens (strain DSM 44549 / YS-314 / AJ 12310 / JCM 11189 / NBRC 100395): hemA (Q8FSF8)
- Corynebacterium glutamicum (strain ATCC 13032 / DSM 20300 / JCM 1318 / BCRC 11384 / CCUG 27702 / LMG 3730 / NBRC 12168 / NCIMB 10025 / NRRL B-2784 / 534): hemA (P0C543)
- Corynebacterium glutamicum (strain R): hemA (A4QB58)
- Corynebacterium jeikeium (strain K411): hemA (Q4JSX4)
- Corynebacterium urealyticum (strain ATCC 43042 / DSM 7109): hemA (B1VEJ5)
- Coxiella burnetii (strain Dugway 5J108-111): hemA (A9KGY4)
- Coxiella burnetii (strain RSA 331 / Henzerling II): hemA (A9N9K1)
- Coxiella burnetii (strain RSA 493 / Nine Mile phase I): hemA (P47846)
- Crocosphaera subtropica (strain ATCC 51142 / BH68) (Cyanothece sp. (strain ATCC 51142)): hemA (B1WQ09)
- Cronobacter sakazakii (strain ATCC BAA-894) (Enterobacter sakazakii): hemA (A7MKC0)
- Cucumis sativus (Cucumber): HEMA1 (P93111), HEMA2 (P49295)
- Cupriavidus metallidurans (strain ATCC 43123 / DSM 2839 / NBRC 102507 / CH34) (Ralstonia metallidurans): hemA (Q1LIF4)
- Cupriavidus necator (strain ATCC 17699 / DSM 428 / KCTC 22496 / NCIMB 10442 / H16 / Stanier 337) (Ralstonia eutropha): hemA (Q0K6G3)
- Cupriavidus pinatubonensis (strain JMP 134 / LMG 1197) (Cupriavidus necator (strain JMP 134)): hemA (Q46WT0)
- Cutibacterium acnes (strain DSM 16379 / KPA171202) (Propionibacterium acnes): hemA (Q6AB02)
- Cyanophora paradoxa: hemA (P48077)
- Cyanothece sp. (strain PCC 7425 / ATCC 29141): hemA (B8HR03)
- Cytophaga hutchinsonii (strain ATCC 33406 / DSM 1761 / CIP 103989 / NBRC 15051 / NCIMB 9469 / D465): hemA (Q11Y93)
- Dechloromonas aromatica (strain RCB): hemA (Q479R3)
- Deinococcus geothermalis (strain DSM 11300 / CIP 105573 / AG-3a): hemA (Q1IWG2)
- Deinococcus radiodurans (strain ATCC 13939 / DSM 20539 / JCM 16871 / CCUG 27074 / LMG 4051 / NBRC 15346 / NCIMB 9279 / VKM B-1422 / R1): hemA (Q9RRE5)
- Desulfatibacillum aliphaticivorans: hemA (B8FLI1)
- Desulfitobacterium hafniense (strain DSM 10664 / DCB-2): hemA (B8G2M3)
- Desulfitobacterium hafniense (strain Y51): hemA (Q24VC7)
- Desulforamulus reducens (strain ATCC BAA-1160 / DSM 100696 / MI-1) (Desulfotomaculum reducens): hemA (A4J6H8)
- Desulforudis audaxviator (strain MP104C): hemA (B1I4J1)
- Desulfotalea psychrophila (strain LSv54 / DSM 12343): hemA (Q6AIM2)
- Desulfovibrio desulfuricans (strain ATCC 27774 / DSM 6949 / MB): hemA (B8IZD9)
- Dichelobacter nodosus (strain VCS1703A): hemA (A5EWV4)
- Ectopseudomonas mendocina (strain ymp) (Pseudomonas mendocina): hemA (A4XR60)
- Edwardsiella ictaluri (strain 93-146): hemA (C5B813)
- Enterobacter sp. (strain 638): hemA (A4WBC7)
- Erwinia tasmaniensis (strain DSM 17950 / CFBP 7177 / CIP 109463 / NCPPB 4357 / Et1/99): hemA (B2VEH8)
- Escherichia coli (strain 55989 / EAEC): hemA (B7LGX1)
- Escherichia coli (strain ATCC 8739 / DSM 1576 / NBRC 3972 / NCIMB 8545 / WDCM 00012 / Crooks): hemA (B1IU83)
- Escherichia coli (strain K12 / DH10B): hemA (B1XAQ1)
- Escherichia coli (strain K12 / MC4100 / BW2952): hemA (C4ZTQ1)
- Escherichia coli (strain K12): hemA (P0A6X1)
- Escherichia coli (strain SE11): hemA (B6I9S5)
- Escherichia coli (strain SMS-3-5 / SECEC): hemA (B1LH90)
- Escherichia coli (strain UTI89 / UPEC): hemA (Q1RCM8)
- Escherichia coli O127:H6 (strain E2348/69 / EPEC): hemA (B7UQ98)
- Escherichia coli O139:H28 (strain E24377A / ETEC): hemA (A7ZKY4)
- Escherichia coli O157:H7: hemA (P0A6X2)
- Escherichia coli O157:H7 (strain EC4115 / EHEC): hemA (B5YXM8)
- Escherichia coli O17:K52:H18 (strain UMN026 / ExPEC): hemA (B7N421)
- Escherichia coli O1:K1 / APEC: hemA (A1AAD7)
- Escherichia coli O45:K1 (strain S88 / ExPEC): hemA (B7MKB2)
- Escherichia coli O6:H1 (strain CFT073 / ATCC 700928 / UPEC): hemA (Q8FI03)
- Escherichia coli O6:K15:H31 (strain 536 / UPEC): hemA (Q0TIG0)
- Escherichia coli O7:K1 (strain IAI39 / ExPEC): hemA (B7NUX6)
- Escherichia coli O8 (strain IAI1): hemA (B7LXC5)
- Escherichia coli O81 (strain ED1a): hemA (B7MTZ4)
- Escherichia coli O9:H4 (strain HS): hemA (A7ZZE6)
- Escherichia fergusonii (strain ATCC 35469 / DSM 13698 / CCUG 18766 / IAM 14443 / JCM 21226 / LMG 7866 / NBRC 102419 / NCTC 12128 / CDC 0568-73): hemA (B7LSI0)
- Exiguobacterium artemiae (strain DSM 17290 / CCUG 55495 / CIP 109462 / JCM 13490 / 255-15) (Exiguobacterium sibiricum): hemA (B1YJV2)
- Exiguobacterium sp. (strain ATCC BAA-1283 / AT1b): hemA (C4L4J5)
- Flavobacterium johnsoniae (strain ATCC 17061 / DSM 2064 / JCM 8514 / BCRC 14874 / CCUG 350202 / NBRC 14942 / NCIMB 11054 / UW101) (Cytophaga johnsonae): hemA1 (A5FLE3), hemA2 (A5FDF9)
- Flavobacterium psychrophilum (strain ATCC 49511 / DSM 21280 / CIP 103535 / JIP02/86): hemA (A6GVP1)
- Francisella philomiragia subsp. philomiragia (strain ATCC 25017 / CCUG 19701 / FSC 153 / O#319-036): hemA (B0TX36)
- Francisella tularensis subsp. holarctica (strain FTNF002-00 / FTA): hemA (A7NE97)
- Francisella tularensis subsp. holarctica (strain LVS): hemA (Q2A1P9)
- Francisella tularensis subsp. holarctica (strain OSU18): hemA (Q0BKE7)
- Francisella tularensis subsp. mediasiatica (strain FSC147): hemA (B2SFF5)
- Francisella tularensis subsp. novicida (strain ATCC 15482 / CCUG 33449 / U112): hemA (A0Q845)
- Francisella tularensis subsp. tularensis (strain FSC 198): hemA (Q14JR2)
- Francisella tularensis subsp. tularensis (strain SCHU S4 / Schu 4): hemA (Q5NIA9)
- Francisella tularensis subsp. tularensis (strain WY96-3418): hemA (A4IWC0)
- Frankia alni (strain DSM 45986 / CECT 9034 / ACN14a): hemA (Q0RS17)
- Frankia casuarinae (strain DSM 45818 / CECT 9043 / HFP020203 / CcI3): hemA (Q2JFS1)
- Fusobacterium nucleatum subsp. nucleatum (strain ATCC 25586 / DSM 15643 / BCRC 10681 / CIP 101130 / JCM 8532 / KCTC 2640 / LMG 13131 / VPI 4355): hemA (Q8R687)
- Geobacillus kaustophilus (strain HTA426): hemA (Q5KWK4)
- Geobacillus thermodenitrificans (strain NG80-2): hemA (A4IRG7)
- Geobacter metallireducens (strain ATCC 53774 / DSM 7210 / GS-15): hemA (Q39QM8)
- Geobacter sp. (strain M21): hemA (C6DYY7)
- Geobacter sulfurreducens (strain ATCC 51573 / DSM 12127 / PCA): hemA (Q747I2)
- Geotalea daltonii (strain DSM 22248 / JCM 15807 / FRC-32) (Geobacter daltonii): hemA (B9M417)
- Geotalea uraniireducens (strain Rf4) (Geobacter uraniireducens): hemA (A5GCW3)
- Glaesserella parasuis serovar 5 (strain SH0165) (Haemophilus parasuis): hemA (B8F4X6)
- Gloeobacter violaceus (strain ATCC 29082 / PCC 7421): hemA (Q7NLA8)
- Gloeothece citriformis (strain PCC 7424) (Cyanothece sp. (strain PCC 7424)): hemA (B7KI42)
- Hahella chejuensis (strain KCTC 2396): hemA (Q2SL96)
- Halalkalibacterium halodurans (strain ATCC BAA-125 / DSM 18197 / FERM 7344 / JCM 9153 / C-125) (Bacillus halodurans): hemA (Q9K8F8)
- Haloarcula marismortui (strain ATCC 43049 / DSM 3752 / JCM 8966 / VKM B-1809) (Halobacterium marismortui): hemA (Q5V1I8)
- Halobacterium salinarum (strain ATCC 29341 / DSM 671 / R1): hemA (B0R6C0)
- Halobacterium salinarum (strain ATCC 700922 / JCM 11081 / NRC-1) (Halobacterium halobium): hemA (Q9HP72)
- Haloquadratum walsbyi (strain DSM 16790 / HBSQ001): hemA (Q18F28)
- Halorhodospira halophila (strain DSM 244 / SL1) (Ectothiorhodospira halophila (strain DSM 244 / SL1)): hemA (A1WVQ7)
- Helicobacter acinonychis (strain Sheeba): hemA (Q17W63)
- Helicobacter hepaticus (strain ATCC 51449 / 3B1): hemA (Q7VFF1)
- Helicobacter pylori (strain ATCC 700392 / 26695) (Campylobacter pylori): hemA (P56125)
- Helicobacter pylori (strain DSM 105292 / G27): hemA (B5ZA06)
- Helicobacter pylori (strain HPAG1): hemA (Q1CUR3)
- Helicobacter pylori (strain J99 / ATCC 700824) (Campylobacter pylori J99): hemA (Q9ZMJ5)
- Helicobacter pylori (strain P12): hemA (B6JKH0)
- Helicobacter pylori (strain Shi470): hemA (B2US71)
- Heliobacterium mobile (Heliobacillus mobilis): hemA (Q9ZGG6)
- Herminiimonas arsenicoxydans: hemA (A4G1N3)
- Herpetosiphon aurantiacus (strain ATCC 23779 / DSM 785 / 114-95): hemA (A9B543)
- Histophilus somni (strain 129Pt) (Haemophilus somnus): hemA (Q0I3Q6)
- Histophilus somni (strain 2336) (Haemophilus somnus): hemA (B0UU02)
- Hordeum vulgare (Barley): HEMA1 (Q42843), HEMA2 (Q96563), HEMA3 (O65796)
- Hydrogenovibrio crunogenus (strain DSM 25203 / XCL-2) (Thiomicrospira crunogena): hemA (Q31IN7)
- Hyperthermus butylicus (strain DSM 5456 / JCM 9403 / PLM1-5): hemA (A2BJB7)
- Idiomarina loihiensis (strain ATCC BAA-735 / DSM 15497 / L2-TR): hemA (Q5QV08)
- Ignicoccus hospitalis (strain KIN4/I / DSM 18386 / JCM 14125): hemA (A8A9U3)
- Janthinobacterium sp. (strain Marseille) (Minibacterium massiliensis): hemA (A6SUF7)
- Kineococcus radiotolerans (strain ATCC BAA-149 / DSM 14245 / SRS30216): hemA (A6W5L7)
- Klebsiella pneumoniae subsp. pneumoniae (strain ATCC 700721 / MGH 78578): hemA (A6TAP0)
- Klebsiella variicola (strain 342) (Klebsiella pneumoniae): hemA (B5XW50)
- Kocuria rhizophila (strain ATCC 9341 / DSM 348 / NBRC 103217 / DC2201): hemA (B2GL19)
- Koribacter versatilis (strain Ellin345): hemA1 (Q1ITN7), hemA2 (Q1INI5)
- Lachnoclostridium phytofermentans (strain ATCC 700394 / DSM 18823 / ISDg) (Clostridium phytofermentans): hemA1 (A9KP81), hemA2 (A9KSC2)
- Lawsonia intracellularis (strain PHE/MN1-00): hemA (Q1MRJ8)
- Legionella pneumophila (strain Corby): hemA (A5IED6)
- Legionella pneumophila (strain Lens): hemA (Q5WUB2)
- Legionella pneumophila (strain Paris): hemA (Q5X2V4)
- Legionella pneumophila subsp. pneumophila (strain Philadelphia 1 / ATCC 33152 / DSM 7513): hemA (Q5ZT30)
- Leifsonia xyli subsp. xyli (strain CTCB07): hemA (Q6AHF6)
- Limosilactobacillus reuteri (strain DSM 20016) (Lactobacillus reuteri): hemA (A5VM68)
- Limosilactobacillus reuteri subsp. reuteri (strain JCM 1112) (Lactobacillus reuteri): hemA (B2G9H5)
- Listeria innocua serovar 6a (strain ATCC BAA-680 / CLIP 11262): hemA (Q92BF7)
- Listeria monocytogenes serotype 4a (strain HCC23): hemA (B8DHJ1)
- Listeria monocytogenes serotype 4b (strain CLIP80459): hemA (C1KVK4)
- Listeria monocytogenes serotype 4b (strain F2365): hemA (Q71ZB1)
- Listeria monocytogenes serovar 1/2a (strain ATCC BAA-679 / EGD-e): hemA (Q8Y6X4)
- Listeria welshimeri serovar 6b (strain ATCC 35897 / DSM 20650 / CCUG 15529 / CIP 8149 / NCTC 11857 / SLCC 5334 / V8): hemA (A0AJ06)
- Lysinibacillus sphaericus (strain C3-41): hemA (B1HVD8)
- Macrococcoides caseolyticum (strain JCSC5402) (Macrococcus caseolyticus): hemA (B9E745)
- Magnetococcus marinus (strain ATCC BAA-1437 / JCM 17883 / MC-1): hemA (A0LDT6)
- Mannheimia succiniciproducens (strain KCTC 0769BP / MBEL55E): hemA (Q65SX9)
- Maridesulfovibrio salexigens (strain ATCC 14822 / DSM 2638 / NCIMB 8403 / VKM B-1763) (Desulfovibrio salexigens): hemA (C6BV55)
- Marinobacter nauticus (strain ATCC 700491 / DSM 11845 / VT8) (Marinobacter aquaeolei): hemA (A1U368)
- Marinomonas sp. (strain MWYL1): hemA (A6W1C3)
- Metallosphaera sedula (strain ATCC 51363 / DSM 5348 / JCM 9185 / NBRC 15509 / TH2): hemA (A4YD89)
- Methanobrevibacter smithii (strain ATCC 35061 / DSM 861 / OCM 144 / PS): hemA (A5ULU4)
- Methanocaldococcus jannaschii (strain ATCC 43067 / DSM 2661 / JAL-1 / JCM 10045 / NBRC 100440) (Methanococcus jannaschii): hemA (Q60172)
- Methanocella arvoryzae (strain DSM 22066 / NBRC 105507 / MRE50): hemA (Q0W5T5)
- Methanococcoides burtonii (strain DSM 6242 / NBRC 107633 / OCM 468 / ACE-M): hemA (Q12WM5)
- Methanococcus aeolicus (strain ATCC BAA-1280 / DSM 17508 / OCM 812 / Nankai-3): hemA (A6UT22)
- Methanococcus maripaludis (strain C5 / ATCC BAA-1333): hemA (A4G0A1)
- Methanococcus maripaludis (strain C6 / ATCC BAA-1332): hemA (A9A8K3)
